Pathway: L-methionine biosynthesis via salvage pathway
Organism: Sulfurihydrogenibium sp. (strain YO3AOP1)

Class: Amino-acid biosynthesis

Sub-pathway: L-methionine from S-methyl-5-thio-alpha-D-ribose 1-phosphate
Step 1 of 6: Methylthioribose-1-phosphate isomerase, gene mtnA (SYO3AOP1_0676), UniProt B2V8N9, EC 5.3.1.23
  5-(methylsulfanyl)-alpha-D-ribose 1-phosphate = 5-(methylsulfanyl)-D-ribulose 1-phosphate [RHEA:19989]
  Function: Catalyzes the interconversion of methylthioribose-1-phosphate (MTR-1-P) into methylthioribulose-1-phosphate (MTRu-1-P).
  Evidence for the pathway: by sequence model
Step 2 of 6: Methylthioribulose-1-phosphate dehydratase, gene mtnB (SYO3AOP1_1268), UniProt B2VAA6, EC 4.2.1.109
  5-(methylsulfanyl)-D-ribulose 1-phosphate = 5-methylsulfanyl-2,3-dioxopentyl phosphate + H2O [RHEA:15549]
  Cofactors: Zn(2+)
  Evidence for the pathway: by sequence model
Step 3 of 6: Enolase-phosphatase E1, gene mtnC (SYO3AOP1_0245), UniProt B2V7G7, EC 3.1.3.77
  5-methylsulfanyl-2,3-dioxopentyl phosphate + H2O = 1,2-dihydroxy-5-(methylsulfanyl)pent-1-en-3-one + phosphate [RHEA:21700]
  Cofactors: Mg(2+)
  Evidence for the pathway: by sequence model
Step 4 of 6: Enolase-phosphatase E1, gene mtnC (SYO3AOP1_0245), UniProt B2V7G7, EC 3.1.3.77
  5-methylsulfanyl-2,3-dioxopentyl phosphate + H2O = 1,2-dihydroxy-5-(methylsulfanyl)pent-1-en-3-one + phosphate [RHEA:21700]
  Cofactors: Mg(2+)
  Function: Bifunctional enzyme that catalyzes the enolization of 2,3-diketo-5-methylthiopentyl-1-phosphate (DK-MTP-1-P) into the intermediate 2-hydroxy-3-keto-5-methylthiopentenyl-1-phosphate (HK-MTPenyl-1-P), which is then dephosphorylated to form the acireductone 1,2-dihydroxy-3-keto-5-methylthiopentene (DHK-MTPene).
  Evidence for the pathway: by sequence model
Step 5 of 6: Acireductone dioxygenase, gene mtnD (SYO3AOP1_1265), UniProt B2VAA3, EC 1.13.11.54, 1.13.11.53
  1,2-dihydroxy-5-(methylsulfanyl)pent-1-en-3-one + O2 = 3-(methylsulfanyl)propanoate + CO + formate + 2 H(+) [RHEA:14161]
  1,2-dihydroxy-5-(methylsulfanyl)pent-1-en-3-one + O2 = 4-methylsulfanyl-2-oxobutanoate + formate + 2 H(+) [RHEA:24504]
  Cofactors: Fe(2+), Ni(2+)
  Function: Catalyzes 2 different reactions between oxygen and the acireductone 1,2-dihydroxy-3-keto-5-methylthiopentene (DHK-MTPene) depending upon the metal bound in the active site. Fe-containing acireductone dioxygenase (Fe-ARD) produces formate and 2-keto-4-methylthiobutyrate (KMTB), the alpha-ketoacid precursor of methionine in the methionine recycle pathway. Ni-containing acireductone dioxygenase (Ni-ARD) produces methylthiopropionate, carbon monoxide and formate, and does not lie on the methionine recycle pathway.
  Evidence for the pathway: by sequence model
